Pseudomonas aeruginosa-derived large extracellular protease, LepA LepA; hypothetical protein (lepA, PA4541); also called tpsA4

Organism: Pseudomonas aeruginosa PAO1
Location: Extracellular